# LIPG, lipase, endothelial (Macaca mulatta)

Lipid-related gene in the LIPID MAPS Proteome Database (LMP014303). Gene ID 699477. UniProt F6QUF1.

Map Location: chromosome:18
Similarity: Belongs to the AB hydrolase superfamily. Lipase family.
KEGG pathways: Acylglycerol degradation; Glycerolipid metabolism; Metabolic pathways
GO function: lipoprotein lipase activity (IEA); phosphatidylcholine 1-acylhydrolase activity (IEA)
GO process: cholesterol homeostasis (IEA); high-density lipoprotein particle remodeling (IEA); lipid metabolic process (IEA); phospholipid homeostasis (IEA); positive regulation of cholesterol transport (IEA); positive regulation of high-density lipoprotein particle clearance (IEA); regulation of lipoprotein metabolic process (IEA); reverse cholesterol transport (IEA)
GO component: extracellular space (IEA)
Domains: Alpha/Beta hydrolase fold; Lipase, N-terminal; Lipase/lipooxygenase, PLAT/LH2; Lipoprotein lipase; Lipoprotein_lipase_LIPH; PLAT/LH2 domain; Triacylglycerol lipase family